TGF-beta signaling pathways
TGF-beta-dependent and -independent roles of STRAP in cancer. Jennifer Elisabeth Reiner, et al. Front Biosci (Landmark Ed). ;16:105-115. PMC4281466, F1

The TGF-beta signaling pathways. TGF-beta signaling can be propagated through Smad-dependent and Smad-independent pathways. In the Smad-dependent pathway, the activated TGF-beta receptor complex phosphorylates the R-Smads, Smad-2 and Smad-3. The phosphorylated R-Smads associate with the common Smad-4 and translocate to the nucleus where they function as transcriptional activators and repressors of gene expression. The inhibitory Smad, Smad-7, inhibits activation of the R-Smads by associating with TBRI. The WD40 domain protein, STRAP, also functions as an inhibitor of Smad-dependent signaling by associating with Smad-7 and TBRI. In addition to Smad activation, The TGF beta receptor complex can induce signaling through the Ras, RhoA, TAK1, and PI3K pathways. TGF-beta mediated activation of these non-Smad pathways has been associated with cellular transformation, proliferation, EMT, and migration.

Possible Homo sapiens genes, matched automatically to the figure's text: RHO, SMAD7, STRAP, SMAD4
